The balance of signaling pathways in the regulatory networks of pluripotent and teratocarcinoma stem cells
TGFβ Family Signaling Pathways in Pluripotent and Teratocarcinoma Stem Cells’ Fate Decisions: Balancing Between Self-Renewal, Differentiation, and Cancer. Olga Gordeeva. Cells. 2019 Dec;8(12):1500. PMC6953027, F3

The balance of signaling pathways in the regulatory networks of pluripotent and teratocarcinoma stem cells. The LIF/JAK/STAT3, ActivinA/Nodal/Lefty/Smad2/3, PI3K/AKT, and BMP/Smad2/58 signaling pathways promote the maintenance of pluripotent stem cell identity and self-renewal, although the BMP/Smad1/5/8 signaling branch contributes to the regulation of pluripotent stem cell proliferation and differentiation. The MAPK pathway supports viability and induces differentiation. WNT signaling blocks GSK3 activity and stabilizes the expression of pluripotency-specific genes. The increased activity of the ActivinA/Nodal/TGFβ/Smad2/3 and BMP/Smad1/5/8 signaling pathways activates lineage-specific gene expression and thus induces different embryonic lineages. The activity of both the PI3K/AKT and MAPK signaling pathways is significantly attenuated during differentiation, but they contribute to the proliferation and viability of stem cell descendants. WNT/β-catenin signaling induces differentiation through the TCF3-mediated expression of lineage-specific genes. In teratocarcinoma stem cells, both the PI3K/AKT and MAPK signaling pathways are up-regulated, whereas ActivinA/Nodal/TGFβ/Smad2/3 signaling pathway activity is reduced. Reduced TGFβ family signaling pathway activity leads to various rearrangements in gene regulatory networks and impairs the differentiation potential of teratocarcinoma stem cells.

Automatic matches of the figure's words to Mus musculus gene names (unchecked): Apk, Nodal, Lif
